Reaction: Amikacin 3'-phosphate + ADP = ATP + amikacin
Not balanced or not checked.
Compounds:
- Amikacin 3'-phosphate (MNXM166997; sabiorkM:26141)
- ADP (MNXM40333; chebi:456216), C10H12N5O10P2, charge -3, SMILES NC1=NC=NC2=C1N=CN2[C@@H]1O[C@H](COP(=O)([O-])OP(=O)([O-])[O-])[C@@H](O)[C@H]1O
- ATP (MNXM3; chebi:30616), C10H12N5O13P3, charge -4, SMILES NC1=NC=NC2=C1N=CN2[C@@H]1O[C@H](COP(=O)([O-])OP(=O)([O-])OP(=O)([O-])[O-])[C@@H](O)[C@H]1O
- amikacin (MNXM94423; chebi:84739), C22H47N5O13, charge 4, SMILES [NH3+]CC[C@H](O)C(=O)N[C@@H]1C[C@H]([NH3+])[C@@H](O[C@H]2O[C@H](C[NH3+])[C@@H](O)[C@H](O)[C@H]2O)[C@H](O)[C@H]1O[C@H]1O[C@H](CO)[C@@H](O)[C@H]([NH3+])[C@H]1O

The same reaction in each source database:
- SABIO-RK: ATP + Amikacin = ADP + Amikacin 3'-phosphate

Names: kanamycin kinase
EC numbers: 2.7.1.95 (kanamycin kinase)
Source identifiers: SABIO-RK 10961
MetaNetX MNXR130184
